MNXR164226: reaction in the MetaNetX namespace

Reaction: UDP + H(+) + sarcinaxanthin monoglucoside = UDP-alpha-D-glucose + Sarcinaxanthin
Mass and charge balanced.
Compounds:
- UDP (MNXM1102128; chebi:58223), C9H11N2O12P2, charge -3, SMILES O=C1C=CN([C@@H]2O[C@H](COP(=O)([O-])OP(=O)([O-])[O-])[C@@H](O)[C@H]2O)C(=O)N1
- H(+) (MNXM1; mnx:PROTON), H, charge 1, SMILES [H+]
- sarcinaxanthin monoglucoside (MNXM818737; metacycM:CPD-20672), C56H82O7, charge 0, SMILES C=C1CC[C@H](C/C=C(\C)CO)C(C)(C)[C@@H]1/C=C/C(C)=C/C=C/C(C)=C/C=C/C=C(C)/C=C/C=C(C)/C=C/[C@@H]1C(=C)CC[C@H](C/C=C(\C)CO[C@@H]2O[C@H](CO)[C@@H](O)[C@H](O)[C@H]2O)C1(C)C
- UDP-alpha-D-glucose (MNXM1364019; chebi:58885), C15H22N2O17P2, charge -2, SMILES O=C1C=CN([C@@H]2O[C@H](COP(=O)([O-])OP(=O)([O-])O[C@H]3O[C@H](CO)[C@@H](O)[C@H](O)[C@H]3O)[C@@H](O)[C@H]2O)C(=O)N1
- Sarcinaxanthin (MNXM818735; chebi:202023), C50H72O2, charge 0, SMILES C=C1CC[C@H](C/C=C(\C)CO)C(C)(C)[C@@H]1/C=C/C(C)=C/C=C/C(C)=C/C=C/C=C(C)/C=C/C=C(C)/C=C/[C@@H]1C(=C)CC[C@H](C/C=C(\C)CO)C1(C)C
EC numbers: 2.4.1.M35

The same reaction in each source database:
- MetaCyc RXN-19175: UDP-alpha-D-glucose + sarcinaxanthin => sarcinaxanthin monoglucoside + UDP + H+
- ModelSEED rxn41571: UDP-glucose + (2R,6R,2'R,6'R)-(2,2'-bis(4-hydroxy-3-methyl-2-butenyl)-gamma,gamma-carotene) = UDP + sarcinaxanthin beta-D-glucoside
